MNXR108656: 3alpha-hydroxyglycyrrhetinate:NADP+ 3-oxidoreductase

Reaction: H(+) + 3-oxoglycyrrhetinate + NADPH = 3alpha-hydroxyglycyrrhetinate + NADP(+)
Mass and charge balanced.
Compounds:
- H(+) (MNXM1; mnx:PROTON), H, charge 1, SMILES [H+]
- 3-oxoglycyrrhetinate (MNXM3490; chebi:57760), C30H43O4, charge -1, SMILES CC1(C)C(=O)CC[C@]2(C)[C@H]3C(=O)C=C4[C@@H]5C[C@@](C)(C(=O)[O-])CC[C@]5(C)CC[C@@]4(C)[C@]3(C)CC[C@@H]12
- NADPH (MNXM738702; chebi:57783), C21H26N7O17P3, charge -4, SMILES NC(=O)C1=CN([C@@H]2O[C@H](COP(=O)([O-])OP(=O)([O-])OC[C@H]3O[C@@H](N4C=NC5=C4N=CN=C5N)[C@H](OP(=O)([O-])[O-])[C@@H]3O)[C@@H](O)[C@H]2O)C=CC1
- 3alpha-hydroxyglycyrrhetinate (MNXM3855; chebi:57729), C30H45O4, charge -1, SMILES CC1(C)[C@H](O)CC[C@]2(C)[C@H]3C(=O)C=C4[C@@H]5C[C@@](C)(C(=O)[O-])CC[C@]5(C)CC[C@@]4(C)[C@]3(C)CC[C@@H]12
- NADP(+) (MNXM5; chebi:58349), C21H25N7O17P3, charge -3, SMILES NC(=O)C1=CC=C[N+]([C@@H]2O[C@H](COP(=O)([O-])OP(=O)([O-])OC[C@H]3O[C@@H](N4C=NC5=C4N=CN=C5N)[C@H](OP(=O)([O-])[O-])[C@@H]3O)[C@@H](O)[C@H]2O)=C1
EC numbers: 1.1.1.230 (3alpha-hydroxyglycyrrhetinate dehydrogenase)

The same reaction in each source database:
- KEGG R04099 (3alpha-hydroxyglycyrrhetinate:NADP+ 3-oxidoreductase): 3alpha-Hydroxyglycyrrhetinate + NADP+ <=> 3-Oxoglycyrrhetinate + NADPH + H+
- MetaCyc 1.1.1.230-RXN: 3-alpha-hydroxyglycyrrhetinate + NADP+ <=> 3-oxoglycyrrhetinate + NADPH + H+
- Rhea 20816: 3alpha-hydroxyglycyrrhetinate + NADP(+) = 3-oxoglycyrrhetinate + NADPH + H(+)
- ModelSEED rxn02868 (3alpha-hydroxyglycyrrhetinate:NADP+ 3-oxidoreductase; 3alpha-hydroxyglycyrrhetinate dehydrogenase; R04099): NADP + 3alpha-Hydroxyglycyrrhetinate = NADPH + H+ + 3-Oxoglycyrrhetinate
